A biochemical reaction

## Equation
(22S)-22-Hydroxycampest-4-en-3-one + [Reduced NADPH---hemoprotein reductase] + Oxygen <=> (22R,23R)-22,23-Dihydroxy-campest-4-en-3-one + [Oxidized NADPH---hemoprotein reductase] + H2O

## Compounds
- H2O (C00001, H2O)
- Oxygen (C00007, O2)
- [Reduced NADPH---hemoprotein reductase] (C03024)
- [Oxidized NADPH---hemoprotein reductase] (C03161)
- (22S)-22-Hydroxycampest-4-en-3-one (C15796, C28H46O2)
- (22R,23R)-22,23-Dihydroxy-campest-4-en-3-one (C16253, C28H46O3)

## Substrate-product pairs
- (22S)-22-Hydroxycampest-4-en-3-one / (22R,23R)-22,23-Dihydroxy-campest-4-en-3-one (RC02078)

## Pathways
- Brassinosteroid biosynthesis (map00905)

This reaction is 22alpha-hydroxy-campest-4-en-3-one,[reduced NADPH---hemoprotein reductase]:oxygen oxidoreductase (C-23-hydroxylating).
KEGG reaction R07787

## Enzymes
- 22alpha-hydroxysteroid 23-monooxygenase (EC 1.14.14.147)

## Orthologs
- 3-epi-6-deoxocathasterone 23-monooxygenase (CYP90C1, ROT3, K12637): Arabidopsis ROT3
- 3-epi-6-deoxocathasterone 23-monooxygenase (CYP90D1, K12638): Arabidopsis CYP90D1

## Cross-references
- RHEA: 69826
